Organism: Cordyceps militaris CM01
Core enzymes: none

Genes, in cluster order
- cns1 (CCM_04436; EGX93064.1): oxidoreductase Cns1
- cns2 (CCM_04437; EGX93065.1): phosphohydrolase Cns2
- cns3 (CCM_04438; EGX93066.1): nucleotide kinase Cns3
- cns4 (CCM_04439; EGX93067.1): ABC transporter Cns4

References: PMID 37987892, doi:10.21203/rs.3.rs-3210277/v1

The cluster makes cordycepin (FunBGCs FBGC00669).